Degradation of TIM

Organism: Drosophila melanogaster
Source: Reactome R-DME-432395

Spatzle (SPZ) dimer binding leads to Toll (TL) receptor homodimerisation and activation.
References, PMID: 16139204

Part of: Circadian Clock pathway

Steps in order, forming a cycle whose starting point here is arbitrary:

(1) JET binds cytosolic TIM, facilitating its ubiquitination
Reaction: TIM:CRY + JET + UBI-P63E -> UBI-P63E:TIM:JET + CRY
Compartment: cytosol
Enzyme or catalyst: JET, ubiquitin-like ligase-substrate adaptor activity
There is competition for binding to the E3 ligase protein Jetlag (JET) from both Timeless (TIM) and cryptochrome (CRY), with TIM being the stronger binder. The initial complex formed between CRY and TIM helps promote the interaction between the F-box domain containing protein JET with TIM. This interaction targets TIM for ubiquitination, marking it for processing by the 26S proteasome.
Where:
  TIM:CRY = complex of TIM, CRY
  UBI-P63E = any of UBI-P63E 1, UBI-P63E 10, UBI-P63E 11 (RpS27A), UBI-P63E 12 (RpL40), UBI-P63E 2, UBI-P63E 3, UBI-P63E 4, UBI-P63E 5, UBI-P63E 6, UBI-P63E 7, UBI-P63E 8, UBI-P63E 9
  UBI-P63E:TIM:JET = complex of JET, TIM, UBI-P63E
References, PMID: 19185492, 16794082
Follows, from another pathway: Cytosolic CRY is degraded by the 26S proteasome (in Degradation of CRY)
Next: step 2, step 3
Leads on, in another pathway, to: Cytosolic JET binds to CRY, facilitating its ubiquitination (in Degradation of CRY)

(2) Cytosolic TIM is degraded by the 26S proteasome
Reaction: UBI-P63E:TIM:JET -> JET + UBI-P63E
Compartment: cytosol
Enzyme or catalyst: 26S proteasome, endopeptidase activity
Ubiquitinated phosphorylated Timeless (TIM) is degraded by the 26S proteasome.
Where:
  26S proteasome = complex of DOX-A2 (Rpn3), PROSMA5 (Prosalpha5), RPN2, RPN5, PROS26.4 (Rpt2), RPT1, RPN6, RPN11, RPT4, RPN1, PROS35 (Prosalpha6), PROSbeta5, PROSbeta3, CG13779 (Sem1), PROS25 (Prosalpha2), PROSalpha7, CG12000 (Prosbeta7), RPN9, PROS45 (Rpt6), PROSbeta2, MOV34 (Rpn8), UCH-L3 (Uch-L5), RPT3, CG5384 (Usp14), PROS26 (Prosbeta6), TBP-1 (Rpt5), PROS28.1 (Prosalpha4), I(2)05070 (Prosbeta1), CG17331 (Prosbeta4), RPN7, MND, PROSalpha6 (Prosalpha1), PROS54 (Rpn10), RPN12
References, PMID: 10481010, 19185492, 15178801, 16794082
Next: step 1
Leads on, in another pathway, to: Cytosolic JET binds to CRY, facilitating its ubiquitination (in Degradation of CRY)

(3) CRY is activated by light and binds to cytosolic TIM
Reaction: TIM + CRY -> TIM:CRY
Compartment: cytosol
Enzyme or catalyst: Photon, blue light photoreceptor activity
At dawn, a light-induced conformational change in the blue-light photoreceptor cryptochrome (CRY) promotes the formation of a complex with Timeless (TIM). In this model for the Circadian Clock pathway we are assuming that the cytoplasmic and nuclear mechanisms for TIM degradation are the same. Also, in flies kept in constant darkness for many days, TIM levels still undergo daily oscillations, although not as robust as in light-dark cycles. The mechanism that drives daily cycles in TIM levels during extended periods in complete darkness is not clear.
References, PMID: 19185492, 15178801, 15258584, 11585911, 10417378
Next: step 1

(4) CRY is activated by light and binds to phosphorylated nuclear TIM
Reaction: Phospho TIM:Phospho CLK:CYC:Phospho (multi-site 2) PER:DCO + CRY -> Phospho TIM:CRY + Phospho CLK:CYC:Phospho (multi-site 2) PER:DCO
Compartment: nucleoplasm
Enzyme or catalyst: Photon, blue light photoreceptor activity
At dawn, a light-induced conformational change in the blue-light photoreceptor cryptochrome (CRY) promotes the formation of a complex with phosphorylated Timeless (TIM). In this model for the Circadian Clock pathway we are assuming that the cytoplasmic and nuclear mechanisms for TIM degradation are the same. Also, in flies kept in constant darkness for many days, TIM levels still undergo daily oscillations, although not as robust as in light-dark cycles. The mechanism that drives daily cycles in TIM levels during extended periods in complete darkness is not clear.
Where:
  Phospho TIM:Phospho CLK:CYC:Phospho (multi-site 2) PER:DCO = complex of Phospho CLK, Phospho (multi-site 2) PER, CYC, DCO, Phospho TIM
  Phospho CLK: with phosphorylated residue
  Phospho (multi-site 2) PER: with O-phospho-L-serine at 47, O-phospho-L-serine at 149, O-phospho-L-serine at 151, O-phospho-L-serine at 153
  Phospho TIM: with phosphorylated residue
  Phospho TIM:CRY = complex of CRY, Phospho TIM
  Phospho CLK:CYC:Phospho (multi-site 2) PER:DCO = complex of Phospho CLK, Phospho (multi-site 2) PER, CYC, DCO
References, PMID: 19185492, 15178801, 15258584, 11585911, 10417378
Follows, from another pathway: CLK:CYC heterodimer dissociates from per, tim, vri, and Pdp1 genes (in Transcription repression by PER and activation by PDP1); PDP1 replaces VRI as binder to Clk and cry genes (in Transcription repression by PER and activation by PDP1)
Next: step 5
Leads on, in another pathway, to: SLMB binds phosphorylated nuclear PER, facilitating its ubiquitination (in Degradation of PER)

(5) JET binds phosphorylated nuclear TIM, facilitating its ubiquitination
Reaction: UBI-P63E + Phospho TIM:CRY + JET -> UBI-P63E:Phospho TIM:JET + CRY
Compartment: nucleoplasm
Enzyme or catalyst: JET, ubiquitin-like ligase-substrate adaptor activity
There is competition for binding to the E3 ligase protein Jetlag (JET) from both Timeless (TIM) and cryptochrome (CRY), with TIM being the stronger binder. The initial complex formed between CRY and phosphorylated TIM helps promote the interaction between the F-box domain containing protein JET with phosphorylated TIM, facilitating ubiquitination of the latter protein, marking it for processing by the 26S proteasome.
Where:
  UBI-P63E:Phospho TIM:JET = complex of UBI-P63E, JET, Phospho TIM
References, PMID: 19185492, 16794082
Follows, from another pathway: Nuclear CRY is degraded by the 26S proteasome (in Degradation of CRY)
Next: step 4, step 6
Leads on, in another pathway, to: Nuclear JET binds CRY, facilitating its ubiquitination (in Degradation of CRY)

(6) Nuclear TIM is degraded by the 26S proteasome
Reaction: UBI-P63E:Phospho TIM:JET -> UBI-P63E + JET
Compartment: nucleoplasm
Enzyme or catalyst: 26S proteasome, endopeptidase activity
Ubiquitinated phosphorylated Timeless (TIM) is degraded by the 26S proteasome.
References, PMID: 10481010, 19185492, 16794082
Next: step 5
Leads on, in another pathway, to: Nuclear JET binds CRY, facilitating its ubiquitination (in Degradation of CRY)

Genes (44): Clk, Prosalpha1, Prosalpha2, Prosalpha4, Prosalpha5, Prosalpha6, Prosalpha7, Prosbeta1, Prosbeta2, Prosbeta3, Prosbeta4, Prosbeta5, Prosbeta6, Prosbeta7, RpL40, RpS27A, Rpn1, Rpn10, Rpn11, Rpn12, Rpn2, Rpn3, Rpn5, Rpn6, Rpn7, Rpn8, Rpn9, Rpt1, Rpt2, Rpt3, Rpt4, Rpt5, Rpt6, Sem1, Ubi-p63E, Uch-L5, Usp14, cry, cyc, dco, jet, mnd, per, tim